The Ca+ Channel Auxiliary Subunit γ1-γ8 (CCAγ) Family (TC 8.A.16)
============================================================

Transporter Classification Database family. Class 8: Accessory Factors Involved in Transport; subclass 8.A: Auxiliary transport proteins. Superfamily: Tetraspan Junctional Complex Protein or MARVEL (4JC) Superfamily.

Calcium channel γ1-8 auxiliary subunits all share limited sequence similarity and belong to a single family. They have the same topology of four transmembrane segments (a claudin domain) including a large loop between TMSs 1 and 2, a characteristic of TC family 1.H.2. All neuronal γ-subunits share a C-terminal consensus site for phosphorylation by cAMP/cGMP-dependent protein kinases. They associate with α-subunits of voltage-gated Ca2+ channels (TC #1.A.1.11). Phylogenetic, bioinformatic, and functional studies indicated that these proteins are functionally diverse. A cluster containing gamma1 and gamma6 act primarily as subunits of calcium channels expressed in muscle. Members of a second cluster (gamma2, gamma3, gamma4, gamma8) function as regulators of AMPA receptor localization and function in the brain and are collectively known as TARPs. The function of members of the third cluster (gamma5, gamma7) remains unclear. Chen et al. 2007 showed that the members of each cluster contain conserved regulatory motifs that help to differentiate the groups. Binding of TARP to the AMPAR membrane domains destabilizes the channel closed state, thereby enabling an efficient opening upon agonist binding, which then stabilizes the open state via subsequent interactions (Ben-Yaacov et al. 2017).

γ2 (also called stargazin) and γ3 have been shown to associate with P/Q- and N-type channels. Regulation by stargazin may occur via the G-beta-gamma subunits of Ca(v)2.2 (TC# 1.A.1.11.19) and G protein-activated inward rectifier potassium channels, GIRK (see 1.A.2.1.3; Tselnicker and Dascal 2010). γ3 and γ4 are express only in neuronal tissues. γ1 and γ6 have two glycosylation sites, and this may be a characteristic of all γ-subunits. Binding of a TARP to the AMPAR membrane domains destabilizes the channel closed state, thereby enabling an efficient opening upon agonist binding, which then stabilizes the open state via subsequent interactions (Ben-Yaacov et al. 2017).

The eight members of the calcium channel gamma subunit family regulate the expression and behaviour of voltage and ligand gated ion channels. While a subgroup consisting of γ2, 3, 4 and 8, (the TARPs) modulate AMPA receptor localization and function, the γ1 and 6 subunits conform to the original description of these proteins as regulators of voltage gated calcium channels. γ6 mediates inhibition of the low voltage activated Cav3.1 channel by direct interaction involved the GxxxA motif in TMS1 (Lin et al. 2008). Modulation of TARP gamma8-containing AMPA receptors provides a therapeutic Aapproach for chronic pain (Knopp et al. 2019).

These putative calcium channel auxiliary subunits are found in eukaryotic genomes including human, rat, mouse, fugu fish, chicken, zebra fish, fruitfly, and C. elegans. This family may function in the assembly, modulation of function and/or maintenance of structure of skeletal muscle and brain calcium channels. γ1 controls the dihydropyridine-sensitive L-type skeletal muscle calcium channel (TC #1.A.1.11.2). The determinants of AMPAR regulation by TARPs has been reviewed, showing why TARPs display a broad range of effects despite their conserved modular architecture (Twomey et al. 2019).

Transmembrane alpha-amino-3-hydroxy-5-methyl-4-isoxazole propionate (AMPA) receptor (TC# 1.A.10) regulatory proteins (TARPs) are auxiliary subunits that regulate AMPA receptor trafficking to the plasma membrane, localization to postsynaptic sites and channel gating (Nicoll et al. 2006). The classical TARP family consists of four members: stargazin/gamma-2, gamma-3, gamma-4 and gamma-8. The TARP gamma-8 isoform, which is highly expressed in the hippocampus, has a unique, long, C-terminal domain with five distinct regions: two glycine- rich regions, a serine/arginine-rich region, a proline/alanine (P/A)-rich region, and a PSD-95/Dlg/ZO-1 (PDZ) binding motif. Itakura et al. 2014 performed mass spectrometry and immunoprecipitation assays to identify specific binding partners for the gamma-8 C-terminal tail and found that gamma-8, but not stargazin/gamma-2, co-immunoprecipitated with calcineurin/PP2B, a Ca2+/calmodulin-dependent Ser/Thr phosphatase. Co-immunoprecipitation and immunoblot analyses of lysates from COS-7 cells co- transfected with calcineurin and either wild type or chimeric gamma-8 revealed that a section of the C-terminal tail (residues 356-421) can bind calcineurin. Futhermore, gamma-8 lacking the P/A-rich region (residues 383-399) did not bind to calcineurin. In addition, the GST-gamma-8 C-terminal tail (residues 353-414) fusion protein containing the P/A-rich region bound to purified calcineurin in a Ca2+/calmodulin-dependent manner, whereas GST-gamma-8 with a deletion of the P/A-rich region did not. Peptide competition assays demonstrated that gamma-8 may interact with the hydrophobic pocket defined by beta-sheet 14 and/or adjacent regions of the catalytic A subunit of calcineurin. Thus, the gamma-8 P/A-rich region is essential for binding calcineurin, suggesting that the gamma-8/calcineurin complex may regulate AMPA receptor phosphorylation and trafficking (Itakura et al. 2014).

Transmembrane AMPA receptor regulatory proteins (TARPs) govern AMPA receptor cell surface expression and distinct physiological properties including agonist affinity, desensitization and deactivation kinetics. The prototypical TARP, STG or gamma2 and TARPs gamma3, gamma4, gamma7 and gamma8 are all expressed to varying degrees in the mammalian brain and differentially regulate AMPAR gating parameters. Positive allosteric AMPA receptor modulators or ampakines alter receptor rates of agonist binding/unbinding, channel opening and can offset receptor desensitization and deactivation. The effects of the two ampakines, CX614 and cyclothiazide (CTZ) have been evaluated on homomeric GluR1-flip receptors and GluR2-flop receptors with or without different TARPs, gamma2, gamma3, gamma4 or gamma8 genes (Radin et al. 2018). gamma4 was the most robust TARP in increasing the affinities of CX614 and CTZ on GluR1-flip receptors, but had no such effect on GluR2-flop receptors. However, gamma8 gave the most significant increases in affinities of CX614 and CTZ on GluR2-flop. Thus, TARPs differentially affect the surface expression and kinetics of the AMPA receptor, as well as the pharmacology of ampakines for the AMPA receptor. The modulatory effects of TARPs on ampakine pharmacology are complex, being dependent on both the TARP subtype and the AMPA receptor subtypes/isoforms (Radin et al. 2018).